MNXR194507: reaction in the MetaNetX namespace

Reaction: ATP (MNXM3) [side 1] + Mg(2+) (MNXM653) [side 1] + phosphate (MNXM9) [side 2] = ATP (MNXM3) [side 2] + Mg(2+) (MNXM653) [side 2] + phosphate (MNXM9) [side 1]
Mass and charge balanced. Transport between compartments.
Compounds:
- ATP (MNXM3; chebi:30616), C10H12N5O13P3, charge -4, SMILES NC1=NC=NC2=C1N=CN2[C@@H]1O[C@H](COP(=O)([O-])OP(=O)([O-])OP(=O)([O-])[O-])[C@@H](O)[C@H]1O
- Mg(2+) (MNXM653; chebi:18420), Mg, charge 2, SMILES [Mg+2]
- phosphate (MNXM9; chebi:43474), HO4P, charge -2, SMILES [H]OP(=O)([O-])[O-]

The same reaction in each source database:
- Rhea 65840: Mg(2+)(out) + phosphate(in) + ATP(out) = Mg(2+)(in) + phosphate(out) + ATP(in)
